Pathway: L-leucine biosynthesis
Organism: Methylacidiphilum infernorum (isolate V4) (Methylokorus infernorum (strain V4))

Class: Amino-acid biosynthesis

Sub-pathway: L-leucine from 3-methyl-2-oxobutanoate
Step 1 of 4: 2-isopropylmalate synthase, gene leuA (Minf_1743), UniProt B3DX88, EC 2.3.3.13
  3-methyl-2-oxobutanoate + acetyl-CoA + H2O = (2S)-2-isopropylmalate + CoA + H(+) [RHEA:21524]
  Cofactors: Mn(2+)
  Location: Cytoplasm
  Evidence for the pathway: by sequence model
